# Potassium bicarbonate Drug Metabolism (SMP0130500, PW132168)

Organism: Homo sapiens
Category: Metabolite Pathway / Metabolic

## Summary
Potassium bicarbonate is a drug that is not metabolized by the human body as determined by current research and biotransformer analysis. Potassium bicarbonate passes through the liver and is then excreted from the body mainly through the kidney.

## Proteins
Solute carrier organic anion transporter family member 1B1 (SLCO1B1, Q9Y6L6)

## Compounds and other labels in the diagram
Liver; Potassium

## References
PMID 29126136, PMID 10358072, PMID 10601278, PMID 10644574